# Isoliquiritigenin
KEGG compound C08650

## Properties
  Formula: C15H12O4
  Exact mass: 256.0736
  Mol weight: 256.25

## Reactions
  Isoliquiritigenin <=> Liquiritigenin (R06556, EC 5.5.1.6)
  p-Coumaroyl-CoA + 3 Malonyl-CoA + NADPH + H+ <=> Isoliquiritigenin + 4 CoA + 3 CO2 + NADP+ + H2O (R06568, EC 2.3.1.170)
  S-Adenosyl-L-methionine + Isoliquiritigenin <=> S-Adenosyl-L-homocysteine + 2'-O-Methylisoliquiritigenin (R07242, EC 2.1.1.154)
  Isoliquiritigenin <=> Butein (R07994)

## Pathways
  Flavonoid biosynthesis (map00941)
  Biosynthesis of phenylpropanoids (map01061)
  Metabolic pathways (map01100)
  Biosynthesis of secondary metabolites (map01110)

## Modules
  Flavanone biosynthesis, p-coumaroyl-CoA => liquiritigenin (M00940)

## Classification
  Lipids > PK  Polyketides > PK12 Flavonoids > PK1212 Chalcones and dihydrochalcones
  Phytochemical compounds > Flavonoids > Flavonoids > Chalcones

## Cross-references
  CAS: 961-29-5
  PubChem: 10843
  ChEBI: 310312
  LIPIDMAPS: LMPK12120096
  KNApSAcK: C00006925 C00035173
  PDB-CCD: HCC[PDBj]
  J-GLOBAL: J74.686J
